Regulon: LexA regulon
Species: Psychromonas sp. CNPT3
Database: RegPrecise 3
Biological process: SOS response
Effector: DNA damage
Regulator family: LexA
Regulator locus tag: PCNPT3_02010
Regulog: LexA - Psychromonadaceae/Aeromonadales
Regulator type: Transcription factor
Regulation mode: repressor
Size: 13 genes in 11 operons
Method: comparative genomics reconstruction; positions are relative to the first gene's start codon

Regulated operons:
- lexA. Sites: CCATGTATAGATATACACTG at -52 (score 4.5); CACTGTCTATATTAACAGTT at -37 (score 5.6). Genes: lexA (PCNPT3_02010): SOS-response repressor and protease LexA (EC 3.4.21.88).
- PCNPT3_07113-radA. Site: TACTGTTCATAATAACAGTA at -43 (score 5.6). Genes: PCNPT3_07113: Regulatory protein RecX; radA (PCNPT3_07108): DNA repair protein RadA.
- recA. Sites: TACTGTATGAATAGTCAGTA at -65 (score 5.6); AACTGATCATATAAACAGTA at -45 (score 5.4). Genes: recA (PCNPT3_13378): Recombinase A.
- dinB. Site: TACTGTATATATAATCAGTT at -55 (score 6). Genes: dinB (PCNPT3_05579): DNA polymerase IV (EC 2.7.7.7).
- topB. Site: TACTGTCTATATAAACAGTT at -76 (score 6). Genes: topB (PCNPT3_08640): DNA topoisomerase III (EC 5.99.1.2).
- ruvA-ruvB. Site: CACTGGATATAAAGTCAGTT at -64 (score 5.2). Genes: ruvA (PCNPT3_11040): Holliday junction DNA helicase RuvA; ruvB (PCNPT3_11035): Holliday junction DNA helicase RuvB.
- yebG. Site: TACTGTATATAAAACCATGA at 74 (score 5.3). Genes: yebG (PCNPT3_06468): SOS regulon DNA damage-inducible protein.
- recN. Sites: TACTGTTTAAAAAAACAGTA at -56 (score 6.1); CACTGTTCATACAAACAGTA at -33 (score 5.6). Genes: recN (PCNPT3_10460): DNA repair protein RecN.
- uvrA. Site: TACTGTTTTAATTAACAGTG at -37 (score 5.4). Genes: uvrA (PCNPT3_12972): Excinuclease ABC subunit A.
- uvrD. Site: TACTGATTAAATAGACAGGT at -28 (score 5.2). Genes: uvrD (PCNPT3_01364): ATP-dependent DNA helicase II.
- SSF52540. Sites: TACTGTTAACTTATACAGTG at -43 (score 5.1); CAGTGGTTTTATTTACAGGG at -28 (score 4). Genes: SSF52540 (PCNPT3_06983): hypothetical protein, P-loop containing nucleoside triphosphate hydrolase family.
